Model Status (CellML model, repository ModelEngineering/ExplorerSB)

Publication: PMID 8897964

This model runs in OpenCell and COR and reproduce the published results. The units have been checked and they are consistent.
ABSTRACT: We have developed a mathematical model of the rabbit atrial myocyte and have used it in an examination of the ionic basis of the atrial action potential. Available biophysical data have been incorporated into the model to quantify the specific ultrastructural morphology, intracellular ion buffering, and time- and voltage-dependent currents and transport mechanisms of the rabbit atrial cell. When possible, mathematical expressions describing ionic currents identified in rabbit atrium are based on whole cell voltage-clamp data from enzymatically isolated rabbit atrial myocytes. This membrane model is coupled to equations describing Na+, K+, and Ca2+ homeostasis, including the uptake and release of Ca2+ by the sarcoplasmic reticulum and Ca2+ buffering. The resulting formulation can accurately simulate the whole cell voltage-clamp data on which it is based and provides fits to a family of rabbit atrial cell action potentials obtained at 35 degrees C over a range of stimulus rates (0.2-3.0 Hz). The model is utilized to provide a qualitative prediction of the intracellular Ca2+ concentration transient during the action potential and to illustrate the interactions between membrane currents that underlie repolarization in the rabbit atrial myocyte.
The original paper reference is cited below:
A model of the action potential and underlying membrane currents in a rabbit atrial cell, D. S. Lindblad, C. R. Murphey, J. W. Clark and W. R. Giles, 1996, American Journal of Physiology, 271, H1666-H1696. PubMed ID: 8897964.

Component membrane
  values: V = -69.8366 millivolt, R = 8314.47 millijoule per mole kelvin, T = 308 kelvin, F = 96485.3 coulomb per mole, Cm = 5e-05 nanoF, stim_start = 0.1 second, stim_end = 100000 second, stim_period = 1 second, stim_duration = 0.0008 second, stim_amplitude = -2 picoA
  i_Stim = {stim_amplitude if time >= stim_start and time <= stim_end and time - stim_start - floor((time - stim_start) / stim_period) * stim_period <= stim_duration; otherwise 0}
  d(V)/dtime = (-1) / Cm * (i_Kr + i_Ks + i_Na + i_Ca_L + i_Ca_T + i_to + i_K1 + i_B_Na + i_B_Ca + i_B_Cl + i_p + i_CaP + i_NaCa + i_Stim)
Component sodium_current
  values: P_Na = 1.4e-06 nanolitre per second
  E_Na = R * T / F * ln(Na_c / Na_i)
  i_Na = P_Na * m^3 * (0.635 * h1 + 0.365 * h2) * Na_c * V * F^2 / (R * T) * (exp((V - E_Na) * F / (R * T)) - 1) / (exp(V * F / (R * T)) - 1)
Component sodium_current_m_gate
  values: m = 0.01309
  E0_m = V + 44.4
  alpha_m = (-460) * E0_m / (exp(E0_m / (-12.673)) - 1)
  beta_m = 18400 * exp(E0_m / (-12.673))
  d(m)/dtime = alpha_m * (1 - m) - beta_m * m
Component sodium_current_h1_gate
  values: h1 = 0.706
  alpha_h = 44.9 * exp((V + 66.9) / (-5.57))
  beta_h = 1491 / (1 + 323.3 * exp((V + 94.6) / (-12.9)))
  h_infinity = alpha_h / (alpha_h + beta_h)
  tau_h1 = 0.03 / (1 + exp((V + 40) / 6)) + 0.00035
  d(h1)/dtime = (h_infinity - h1) / tau_h1
Component sodium_current_h2_gate
  values: h2 = 0.61493
  tau_h2 = 0.12 / (1 + exp((V + 60) / 2)) + 0.00295
  d(h2)/dtime = (h_infinity - h2) / tau_h2
Component L_type_Ca_channel
  values: g_Ca_L = 0.004 nanoS, E_Ca_app = 60 millivolt
  d_prime = 1 / (1 + exp((V - 33) / (-12)))
  i_Ca_L = g_Ca_L * d_L * f_L * d_prime * (V - E_Ca_app)
Component L_type_Ca_channel_d_L_gate
  values: d_L = 3e-05
  E0_alpha_d_L = V + 35
  E0_beta_d_L = V - 5
  alpha_d_L = (-16.72) * E0_alpha_d_L / (exp(E0_alpha_d_L / (-2.5)) - 1) + (-50) * V / (exp(V / (-4.808)) - 1)
  beta_d_L = 4.48 * E0_beta_d_L / (exp(E0_beta_d_L / 2.5) - 1)
  d_L_infinity = 1 / (1 + exp((V + 0.95) / (-6.6)))
  tau_d_L = 1 / (alpha_d_L + beta_d_L)
  d(d_L)/dtime = (d_L_infinity - d_L) / tau_d_L
Component L_type_Ca_channel_f_L_gate
  values: f_L = 0.99981
  E0_f_L = V + 28
  alpha_f_L = 8.49 * E0_f_L / (exp(E0_f_L / 4) - 1)
  beta_f_L = 67.922 / (1 + exp(E0_f_L / (-4)))
  f_L_infinity = alpha_f_L / (alpha_f_L + beta_f_L)
  x_f = (V + 37.427) / 20.213
  tau_f_L = 0.211 * exp((-x_f) * x_f) + 0.015
  d(f_L)/dtime = (f_L_infinity - f_L) / tau_f_L
Component T_type_Ca_channel
  values: g_Ca_T = 0.006 nanoS, E_Ca_T = 38 millivolt
  i_Ca_T = g_Ca_T * d_T * f_T * (V - E_Ca_T)
Component T_type_Ca_channel_d_T_gate
  values: d_T = 0.00046
  E0_d_T = V + 23
  alpha_d_T = 674.173 * exp(E0_d_T / 30)
  beta_d_T = 674.173 * exp(E0_d_T / (-30))
  d_T_infinity = 1 / (1 + exp(E0_d_T / (-6.1)))
  tau_d_T = 1 / (alpha_d_T + beta_d_T)
  d(d_T)/dtime = (d_T_infinity - d_T) / tau_d_T
Component T_type_Ca_channel_f_T_gate
  values: f_T = 0.30752
  E0_f_T = V + 75
  alpha_f_T = 9.637 * exp(E0_f_T / (-83.333))
  beta_f_T = 9.637 * exp(E0_f_T / 15.385)
  f_T_infinity = alpha_f_T / (alpha_f_T + beta_f_T)
  tau_f_T = 1 / (alpha_f_T + beta_f_T)
  d(f_T)/dtime = (f_T_infinity - f_T) / tau_f_T
Component Ca_independent_transient_outward_K_current
  values: g_to = 0.050002 nanoS
  E_K = R * T / F * ln(K_c / K_i)
  i_to = g_to * r * (0.59 * s1^3 + 0.41 * s2^3) * (0.6 * s3^6 + 0.4) * (V - E_K)
Component Ca_independent_transient_outward_K_current_r_gate
  values: r = 6e-05
  alpha_r = 386.6 * exp(V / 12)
  beta_r = 8.011 * exp(V / (-7.2))
  r_infinity = 1 / (1 + exp((V + 15) / (-5.633)))
  tau_r = 1 / (alpha_r + beta_r) + 0.0004
  d(r)/dtime = (r_infinity - r) / tau_r
Component Ca_independent_transient_outward_K_current_s1_gate
  values: s1 = 0.5753
  s1_infinity = 1 / (1 + exp((V + 28.29) / 7.06))
  tau_s1 = 0.5466 / (1 + exp((V + 32.8) / 0.1)) + 0.0204
  d(s1)/dtime = (s1_infinity - s1) / tau_s1
Component Ca_independent_transient_outward_K_current_s2_gate
  values: s2 = 0.39871
  s2_infinity = 1 / (1 + exp((V + 28.29) / 7.06))
  tau_s2 = 5.75 / (1 + exp((V + 32.8) / 0.1)) + 0.45 / (1 + exp((V - 13.54) / (-13.97)))
  d(s2)/dtime = (s2_infinity - s2) / tau_s2
Component Ca_independent_transient_outward_K_current_s3_gate
  values: s3 = 0.57363
  s3_infinity = (1 / (1 + exp((V + 50.67) / 27.38)) + 0.666) / 1.666
  tau_s3 = 7.5 / (1 + exp((V + 23) / 0.5)) + 0.5
  d(s3)/dtime = (s3_infinity - s3) / tau_s3
Component delayed_rectifier_K_current
  values: g_Ks = 0.0025 nanoS, g_Kr = 0.0035 nanoS
  i_Ks = g_Ks * z * (V - E_K)
  i_Kr = g_Kr * p_a * p_i * (V - E_K)
Component delayed_rectifier_K_current_z_gate
  values: z = 0.02032
  alpha_z = 1.66 * exp(V / 69.452)
  beta_z = 0.3 * exp(V / (-21.826))
  z_infinity = 1 / (1 + exp((V - 0.9) / (-13.8)))
  tau_z = 1 / (alpha_z + beta_z) + 0.06
  d(z)/dtime = (z_infinity - z) / tau_z
Component delayed_rectifier_K_current_pa_gate
  values: p_a = 0.00016
  alpha_p_a = 9 * exp(V / 25.371)
  beta_p_a = 1.3 * exp(V / (-13.026))
  p_a_infinity = 1 / (1 + exp((V + 5.1) / (-7.4)))
  tau_p_a = 1 / (alpha_p_a + beta_p_a)
  d(p_a)/dtime = (p_a_infinity - p_a) / tau_p_a
Component delayed_rectifier_K_current_pi_gate
  values: p_i = 0.76898
  alpha_p_i = 100 * exp(V / (-54.645))
  beta_p_i = 656 * exp(V / 106.157)
  p_i_infinity = 1 / (1 + exp((V + 47.3921) / 18.6603))
  tau_p_i = 1 / (alpha_p_i + beta_p_i)
  d(p_i)/dtime = (p_i_infinity - p_i) / tau_p_i
Component inward_rectifier
  values: g_K1 = 0.005088 nanoS, KmK1 = 0.59 millimolar, steepK1 = 1.393, shiftK1 = -3.6 millivolt
  i_K1 = g_K1 * (V - E_K) * (K_c / (K_c + KmK1))^3 * 1 / (1 + exp(steepK1 * F * (V - E_K - shiftK1) / (R * T)))
Component background_currents
  values: g_B_Na = 6.4e-05 nanoS, g_B_Ca = 3.1e-05 nanoS, g_B_Cl = 0.00012 nanoS
  E_Ca = R * T / (2 * F) * ln(Ca_c / Ca_i)
  E_Cl = R * T / F * ln(Cl_i / Cl_c)
  E_B_Cl = E_Cl - 0.49 * (E_Cl + 30.59)
  i_B_Na = g_B_Na * (V - E_Na)
  i_B_Ca = g_B_Ca * (V - E_Ca)
  i_B_Cl = g_B_Cl * (V - E_B_Cl) * (1 + exp((V - (E_Cl + 36.95)) / 74.514))
Component sodium_potassium_pump
  values: k_NaK_K = 1 millimolar, k_NaK_Na = 11 millimolar, i_NaK_max = 0.06441 picoA
  i_p = i_NaK_max * K_c / (K_c + k_NaK_K) * Na_i^1.5 / (Na_i^1.5 + k_NaK_Na^1.5) * 1.6 / (1.5 + exp((V + 60) / (-40)))
Component sarcolemmal_calcium_pump_current
  values: i_CaP_max = 0.009509 picoA, k_CaP = 0.0002 millimolar
  i_CaP = i_CaP_max * Ca_i / (Ca_i + k_CaP)
Component Na_Ca_ion_exchanger_current
  values: k_NaCa = 2e-05 picoA per millimolar 4, d_NaCa = 0.0003 per millimolar 4, gamma = 0.45
  i_NaCa = k_NaCa * (Na_i^3 * Ca_c * exp(gamma * F * V / (R * T)) - Na_c^3 * Ca_i * exp((gamma - 1) * V * F / (R * T))) / (1 + d_NaCa * (Na_c^3 * Ca_i + Na_i^3 * Ca_c) * (1 + Ca_i / 0.0069))
Component intracellular_ion_concentrations
  values: Na_i = 8.4 millimolar, Ca_i = 7.305e-05 millimolar, K_i = 100 millimolar, Cl_i = 30 millimolar, Vol_i = 1.26e-05 nanolitre, Vol_Ca = 5.884e-06 nanolitre
  d(Na_i)/dtime = (-(i_Na + i_B_Na + 3 * i_p + 3 * i_NaCa)) / (Vol_i * F)
  d(K_i)/dtime = (-(i_to + i_K1 + i_Kr + i_Ks - 2 * i_p)) / (Vol_i * F)
  d(Ca_i)/dtime = (-(i_Ca_L + i_Ca_T + i_B_Ca + i_CaP - 2 * i_NaCa + i_up - i_rel)) / (2 * Vol_Ca * F) - (0.08 * dOTCdt + 0.16 * dOTMgCdt + 0.045 * dOCdt)
Component intracellular_Ca_buffering
  values: O_C = 0.02981, O_TC = 0.01442, O_TMgC = 0.23532, O_TMgMg = 0.67476, Mg_i = 2.5 millimolar
  dOCdt = 200000 * Ca_i * (1 - O_C) - 476 * O_C
  d(O_C)/dtime = dOCdt
  dOTCdt = 78400 * Ca_i * (1 - O_TC) - 392 * O_TC
  d(O_TC)/dtime = dOTCdt
  dOTMgCdt = 200000 * Ca_i * (1 - O_TMgC - O_TMgMg) - 6.6 * O_TMgC
  d(O_TMgC)/dtime = dOTMgCdt
  d(O_TMgMg)/dtime = 2000 * Mg_i * (1 - O_TMgC - O_TMgMg) - 666 * O_TMgMg
Component cleft_space_ion_concentrations
  values: Na_c = 140 millimolar, Ca_c = 2.5 millimolar, K_c = 5 millimolar, Cl_c = 132 millimolar
Component Ca_handling_by_the_SR
  values: I_up_max = 2.8 picoA, k_cyca = 0.0003 millimolar, k_srca = 0.5 millimolar, k_xcs = 0.4, alpha_rel = 200 picoA per millimolar, Ca_rel = 0.59984 millimolar, Ca_up = 0.64913 millimolar, Vol_up = 3.969e-07 nanolitre, Vol_rel = 4.41e-08 nanolitre, O_Calse = 0.41837, F1 = 0.21603, F2 = 0.00205, F3 = 0.68492, tau_tr = 0.01 second, k_rel = 0.0003 millimolar, k_F3 = 0.815 per second
  d(O_Calse)/dtime = 480 * Ca_rel * (1 - O_Calse) - 400 * O_Calse
  d(Ca_rel)/dtime = (i_tr - i_rel) / (2 * Vol_rel * F) - 31 * d(O_Calse)/dtime
  d(Ca_up)/dtime = (i_up - i_tr) / (2 * Vol_up * F)
  d(F1)/dtime = k_F3 * F3 - r_act * F1
  d(F2)/dtime = r_act * F1 - r_inact * F2
  d(F3)/dtime = F2 * r_inact - k_F3 * F3
  r_act = 203.8 * exp(0.08 * (V - 40)) + 203.8 * (Ca_i / (Ca_i + k_rel))^4
  r_inact = 33.96 + 339.6 * (Ca_i / (Ca_i + k_rel))^4
  i_up = I_up_max * (Ca_i / k_cyca - k_xcs^2 * Ca_up / k_srca) / ((Ca_i + k_cyca) / k_cyca + k_xcs * (Ca_up + k_srca) / k_srca)
  i_tr = (Ca_up - Ca_rel) * 2 * F * Vol_rel / tau_tr
  i_rel = alpha_rel * (F2 / (F2 + 0.25))^2 * (Ca_rel - Ca_i)